# erh1

Organism: Schizosaccharomyces pombe
Source: Gene Ontology annotations (PomBase)

Repressed targets (1):
- mmi1 (SPCC736.12c), YTH family RNA-binding protein Mmi1: target of molecular function inhibitor activity, experiment, PMID 32546512

Regulator gene: SPAC19G12.17, protein erh1
